RPS15: pathway-derived functional interactions
Reactome functional interaction network. Organism: Homo sapiens.

RPS15 acts on [catalysis, same complex, shared input] EEF1A1, EIF2S1, EIF2S2, EIF2S3.
RPS15 acts on and is acted on by [catalysis, same complex, shared input] FAU, RPL10, RPL10A, RPL11, RPL12, RPL13, RPL13A, RPL14, RPL15, RPL17, RPL18, RPL18A, RPL19, RPL21, RPL22, RPL23, RPL23A, RPL24, RPL26, RPL27, RPL27A, RPL28, RPL29, RPL3, RPL30, RPL31, RPL32, RPL34, RPL35, RPL35A, RPL36, RPL36A, RPL37, RPL37A, RPL38, RPL39, RPL4, RPL41, RPL5, RPL6, RPL7, RPL7A, RPL8, RPL9, RPLP0, RPLP1, RPLP2, RPS10, RPS11, RPS12, RPS13, RPS14, RPS15A, RPS16, RPS17, RPS18, RPS19, RPS2, RPS20, RPS21, RPS23, RPS24, RPS25, RPS26, RPS27, RPS27A, RPS28, RPS29, RPS3, RPS3A, RPS4X, RPS4Y1, RPS5, RPS6, RPS7, RPS8, RPS9, RPSA, UBA52.
RPS15 is acted on by [activation, same complex, shared input] CSNK1D, CSNK1E.
RPS15 is acted on by [activation, shared input] EIF5.
RPS15 is acted on by [activation] BUD23, DNAJC3, GRSF1.
RPS15 is acted on by [catalysis, same complex, shared input] NOB1, SECISBP2.
RPS15 is acted on by [catalysis] SEC11A, SEC11C, SPCS1, SPCS2, SPCS3.
RPS15 is functionally linked, without direction, to [same complex, shared input] CASC3, DDOST, EEFSEC, EIF1AX, EIF3A, EIF3B, EIF3C, EIF3D, EIF3E, EIF3F, EIF3G, EIF3H, EIF3I, EIF3J, EIF3K, EIF3L, EIF3M, EIF4A1, EIF4A2, EIF4A3, EIF4B, EIF4E, EIF4G1, EIF4H, EIF5B, ETF1, GSPT1, GSPT2, IMPACT, MAGOH, MAGOHB, NCBP1, NCBP2, PABPC1, PPP2CA, PPP2R1A, PPP2R2A, RBM8A, RNPS1, RPN1, RPN2, SEC61B, SEC61G, SMG1, SMG5, SMG6, SMG7, SMG8, SMG9, SRP14, SRP19, SRP54, SRP68, SRP72, SRP9, SRPRA, SRPRB, SSR1, SSR2, SSR3, SSR4, TRAM1, UPF1, UPF2, UPF3A, UPF3B.
RPS15 is functionally linked, without direction, to [same complex] BYSL, EIF2AK4, GCN1, LTV1, PNO1, RIOK1, RIOK2, RPP14, RPP21, RPP25, RPP30, RPP38, RPP40, TSR1.
RPS15 is functionally linked, without direction, to [shared input] DCP1A, EEF2, PNRC2, RIOK3.